Tetrahydrofolate biosynthesis in Streptococcus pyogenes serotype M3 (strain ATCC BAA-595 / MGAS315)

Class: Cofactor biosynthesis

Sub-pathway: 2-amino-4-hydroxy-6-hydroxymethyl-7,8-dihydropteridine diphosphate from 7,8-dihydroneopterin triphosphate
Step 3 of 4: Dihydroneopterin aldolase, gene folB (SpyM3_0761), UniProt P0DB12, EC 4.1.2.25
  7,8-dihydroneopterin = 6-hydroxymethyl-7,8-dihydropterin + glycolaldehyde [RHEA:10540]
  Function: Catalyzes the conversion of 7,8-dihydroneopterin to 6-hydroxymethyl-7,8-dihydropterin.
Step 4 of 4: 2-amino-4-hydroxy-6-hydroxymethyldihydropteridine pyrophosphokinase, gene folK (SpyM3_0762), UniProt P0DB10, EC 2.7.6.3
  6-hydroxymethyl-7,8-dihydropterin + ATP = (7,8-dihydropterin-6-yl)methyl diphosphate + AMP + H(+) [RHEA:11412]
  Evidence for the pathway: by similarity

Sub-pathway: 7,8-dihydrofolate from 2-amino-4-hydroxy-6-hydroxymethyl-7,8-dihydropteridine diphosphate and 4-aminobenzoate
Step 1 of 2: Dihydropteroate synthase, gene folP (SpyM3_0760), UniProt P0DB08, EC 2.5.1.15
  (7,8-dihydropterin-6-yl)methyl diphosphate + 4-aminobenzoate = 7,8-dihydropteroate + diphosphate [RHEA:19949]
  Cofactors: Mg(2+)
